Caption: Regulation of tonic DA activity is under 2 distinct and opposing circuits: an activating circuit (vSub-NAc-VP), which releases DA neurons from VP GABAergic inhibition and one inhibitory circuit (BLA-VP), which increases VP GABAergic inhibition of DA neurons (see ). In animal models of chronic stress, there is a downregulation in VTA population activity, as indexed by reduced numbers of spontaneously active DA neurons, which limits the amplitude of the phasic DA response that is driven by the PPTg. Activation of the BLA by chronic or repeated stress drives an attenuation in VTA DA neuron population activity via enhanced excitatory drive onto the VP, which increases inhibition of DA neuron firing. Chronic stress also attenuates excitation within the vSub-NAc-VP pathway, which increases the number of DA neurons that are under inhibitory control by the VP. Hence, chronic stress increases drive of the BLA-VP (i.e. inhibiting) circuit while also decreasing excitatory drive within the vSub-NAc-VP (i.e. activating) circuit, both of which converge to inhibit VTA DA neuron firing.
Paper: Antidepressant effects of ketamine on depression-related phenotypes and dopamine dysfunction in rodent models of stress. Millie Rincón-Cortés, et al. Behav Brain Res. ;379:112367-112367. PMC6948930, F2
Pathway figure: Circuit mechanisms underlying reduced VTA population activity following chronic or repeated stress
